Reaction: V3Fuc,III3Fuc-nLc6Cer (MNXM13386) [side 1] = V3Fuc,III3Fuc-nLc6Cer (MNXM13386) [side 2]
Mass and charge balanced. Transport between compartments.
Compounds:
- V3Fuc,III3Fuc-nLc6Cer (MNXM13386; keggG:G00090)

The same reaction in each source database:
- BiGG: V3Fuc,III3Fuc-nLc6Cer [model boundary] = V3Fuc,III3Fuc-nLc6Cer [extracellular]
- BiGG: V3Fuc,III3Fuc-nLc6Cer [cytosol] = V3Fuc,III3Fuc-nLc6Cer [extracellular]
- BiGG: V3Fuc,III3Fuc-nLc6Cer [cytosol] = V3Fuc,III3Fuc-nLc6Cer [Golgi]

Names: V3Fuc,III3Fuc-nLc6Cer exchange; Blood group intracellular transport

Source identifiers: BiGG EX_fucfuc132galacglcgal14acglcgalgluside_cho_e, BiGG FUCFUC132GALACGLCGAL14ACGLCGALGLUSIDEte_cho, BiGG FUCFUC132GALACGLCGAL14ACGLCGALGLUSIDEtg_cho
MetaNetX MNXR99689
